FFAR2: pathway-derived functional interactions
Reactome functional interaction network. Organism: Homo sapiens.

- FFAR2 is acted on by [catalysis, shared input] CYSLTR1, CYSLTR2.
- FFAR2 is functionally linked, without direction, to [same complex, shared input] GNA11, GNA14, GNA15, GNAQ, GNB1, GNG2.